Schematic diagram of de novo and salvage purine nucleotide  synthesis with points of regulation by Akt
The Phosphatidylinositol 3-Kinase/Akt Cassette Regulates Purine  Nucleotide  Synthesis. Wei Wang, et al. J Biol Chem. 2009 Feb 6;284(6):3521-3528. PMC2635033, FIGURE 1

Schematic diagram of de novo and salvage purine nucleotide synthesis with points of regulation by Akt. Glucose (Glu) can be converted to ribose 5-phosphate (Rib-5-P) via either the oxidative or non-oxidative pentose phosphate pathway (PPP). Under normal conditions, most ribose 5-phosphate used in purine synthesis comes from the non-oxidative pathway. Ribose 5-phosphate is converted by PRPP synthetase to PRPP (reaction 1), which is converted to phosphoribosylamine (PRA) by PRPP amidotransferase, the first committed step of the de novo pathway (reaction 2). Glycine combines with phosphoribosylamine to produce glycinamide ribonucleotide (GAR), which is combined with formate to produce FGAR (reaction 3); the latter is converted to AICAR in five subsequent steps (shown as a dashed arrow with the first step, reaction 4, inhibited by azaserine). AICAR and formate are converted by the bifunctional enzyme ATIC (reaction 5) to IMP, which can then be converted to either AMP or GMP. The major routes of AMP and GMP catabolism differ. AMP is converted to hypoxanthine (Hx) via adenosine (Ado) and inosine (Ino), and GMP is converted to guanine (Gua); in both cases ribose 1-phosphate (Rib-1-P) is generated. The ribose 1-phosphate can undergo isomerization to ribose 5-phosphate and then be converted to PRPP, and hypoxanthine and guanine can be converted to IMP by hypoxanthine phosphoribosyltransferase (reaction 6). PRPP production from glucose is shown in green, the de novo purine pathway is shown in pink, purine nucleotide catabolism and the purine salvage pathway are shown in yellow, and points of regulation by PI3K/Akt are shown in red. Glu-6-P, glucose 6-phosphate; 10f-THF, 10-formyltetrahydrofolate.
